Transcription factor: EGR1 (early growth response 1) (part 2 of 2)
Species: Homo sapiens
Database: OmniPath curated transcription factor targets

Targets, with the resources that list them, continued:
- TMC6: DoRothEA, ENCODE-proximal, JASPAR, PAZAR, ReMap
- LNP1: ENCODE-proximal
- CDKN1A: CollecTRI, DoRothEA, DoRothEA-A, ExTRI, HTRI, HTRIdb, PAZAR, TRRUST; PMID 11502738, 12690110, 17307334, 18316600, 19508870, 20368687, 21642427, 24384380
- ZBTB12: ENCODE-proximal
- CMC2: DoRothEA, ENCODE-proximal, PAZAR
- PHLDB1: DoRothEA, PAZAR, ReMap; PMID 20690147
- EIF1B: DoRothEA, ENCODE-proximal, PAZAR
- ANK1 (ankyrin 1): DoRothEA, HOCOMOCO, PAZAR; PMID 20690147
- HSH2D: DoRothEA, ENCODE-distal, PAZAR
- RANBP1: DoRothEA, ENCODE-proximal, PAZAR
- MYEOV: DoRothEA, ENCODE-distal, PAZAR
- PRKACA: DoRothEA, ENCODE-proximal, JASPAR, PAZAR
- P2RX6: DoRothEA, ENCODE-proximal, PAZAR
- MAD2L2: DoRothEA, ENCODE-proximal, JASPAR, PAZAR
- AFAP1L2: DoRothEA, ENCODE-distal, PAZAR
- CACNA2D4: DoRothEA, ENCODE-distal, PAZAR
- GATD3: DoRothEA, ENCODE-proximal, PAZAR
- PMF1 (polyamine modulated factor 1): DoRothEA, ENCODE-proximal, PAZAR; PMID 20690147
- ZFAND3: DoRothEA, ENCODE-proximal, PAZAR, ReMap
- PRPF4: ENCODE-proximal
- FRMD6: DoRothEA, ENCODE-distal, PAZAR
- DUSP22: DoRothEA, ENCODE-proximal, PAZAR, ReMap
- TMEM37: DoRothEA, ENCODE-distal, PAZAR
- CARTPT (CART prepropeptide): DoRothEA, PAZAR; PMID 20690147
- C19orf38: DoRothEA, PAZAR; PMID 20690147
- POLA2: DoRothEA, ENCODE-proximal, PAZAR
- VWA7: DoRothEA, ENCODE-proximal, PAZAR
- EGFR: CollecTRI, DoRothEA, ExTRI, PAZAR, RegNetwork, TFactS, TRED, TRRUST; PMID 11830539, 15863471, 16170359, 16750517, 17230532, 23763269
- C8orf33 (chromosome 8 open reading frame 33): DoRothEA, PAZAR; PMID 20690147
- PAX2: DoRothEA, ENCODE-proximal, PAZAR
- SLC17A9: DoRothEA, ENCODE-distal, PAZAR
- PCM1: DoRothEA, ENCODE-proximal, PAZAR
- HPN: DoRothEA, ENCODE-distal, PAZAR
- CDK5R1: CollecTRI, DoRothEA, PAZAR, TRRUST; PMID 15289351
- ZMIZ2: DoRothEA, ENCODE-proximal, PAZAR, ReMap
- RECQL4: DoRothEA, PAZAR; PMID 20690147
- HNRNPDL: ENCODE-proximal
- SUMO3: DoRothEA, PAZAR; PMID 20690147
- LSR: DoRothEA, ENCODE-distal, PAZAR, ReMap
- LSS: DoRothEA, ENCODE-proximal, JASPAR, PAZAR, ReMap; PMID 20690147
- LAPTM5: DoRothEA, PAZAR; PMID 20690147
- TPT1: DoRothEA, ENCODE-proximal, PAZAR
- PROSER2: DoRothEA, PAZAR; PMID 20690147
- CCL14: ENCODE-distal
- HSPA1L: DoRothEA, ENCODE-proximal, PAZAR
- ITGB4: DoRothEA, ENCODE-distal, PAZAR
- MMP14 (matrix metallopeptidase 14): CollecTRI, DoRothEA, ExTRI, GOA, PAZAR, RegNetwork, TRED, TRRUST; PMID 10428849, 12093818, 12118097, 14979875, 17158885, 18277865, 18568943, 19326468
- CRISPLD2: DoRothEA, PAZAR; PMID 20690147
- CBFA2T3: DoRothEA, PAZAR, ReMap; PMID 20690147
- PSEN2: CollecTRI, DoRothEA, ExTRI, NTNU.Curated, PAZAR, RegNetwork, TRED, TRRUST; PMID 14585504
- ATXN2L: DoRothEA, ENCODE-proximal, PAZAR
- ZNF768: DoRothEA, ENCODE-proximal, PAZAR
- PHF19: DoRothEA, ENCODE-proximal, PAZAR, ReMap
- NCDN: DoRothEA, ENCODE-proximal, PAZAR
- SERPIND1: DoRothEA, ENCODE-distal, PAZAR
- LEAP2: ENCODE-distal
- CD4: DoRothEA, ENCODE-distal, PAZAR
- SOCS4: DoRothEA, ENCODE-proximal, PAZAR
- TMEM120B: DoRothEA, PAZAR; PMID 20690147
- NLE1: DoRothEA, ENCODE-proximal, PAZAR
- GAPDH: CollecTRI, DoRothEA, ENCODE-distal, ExTRI, PAZAR; PMID 1625685
- ZNF3: DoRothEA, ENCODE-proximal, PAZAR
- CHI3L1: ENCODE-distal
- KCNH2: DoRothEA, ENCODE-proximal, PAZAR, ReMap
- ADRM1: DoRothEA, ENCODE-proximal, PAZAR
- GGPS1: CollecTRI, DoRothEA, ENCODE-proximal, ExTRI, HOCOMOCO, JASPAR, PAZAR, TRRUST; PMID 21224049, 21983072
- IL36G: ENCODE-distal
- POLR2J3: ENCODE-distal
- KLF1: DoRothEA, ENCODE-distal, PAZAR
- P2RY10: ENCODE-distal
- TGM1: DoRothEA, ENCODE-distal, PAZAR
- APOE: ENCODE-distal
- CEMIP (cell migration inducing hyaluronidase 1): DoRothEA, ENCODE-distal, PAZAR
- UNC45B: DoRothEA, PAZAR; PMID 20690147
- C11orf68: ENCODE-proximal
- AP1S1: DoRothEA, PAZAR; PMID 20690147
- EXOC6 (exocyst complex component 6): DoRothEA, ENCODE-proximal, JASPAR, PAZAR, ReMap
- CD37: ENCODE-distal
- ORC5: DoRothEA, ENCODE-proximal, PAZAR
- TMPO: CollecTRI, DoRothEA, ExTRI, PAZAR, TRRUST; PMID 19747485
- GCSH (glycine cleavage system protein H): DoRothEA, ENCODE-proximal, PAZAR; PMID 20690147
- CD28: CollecTRI, DoRothEA, ExTRI, RegNetwork, TRED, TRRUST; PMID 10510368, 11342633
- ARL3: ENCODE-proximal
- HYAL1: CollecTRI, DoRothEA, ENCODE-distal, PAZAR, SIGNOR, TRRUST; PMID 18718911
- SERPINB3: ENCODE-distal
- ASGR2: ENCODE-distal
- IFIT1: ENCODE-distal
- POLR1C: DoRothEA, PAZAR; PMID 20690147
- CCNI: DoRothEA, ENCODE-proximal, PAZAR
- SULT2B1 (sulfotransferase family 2B member 1): DoRothEA, ENCODE-distal, PAZAR
- TMEM131: DoRothEA, ENCODE-proximal, JASPAR, PAZAR
- RPL9P8: ENCODE-proximal
- GRAP2: DoRothEA, ENCODE-distal, PAZAR
- UBE2S: CollecTRI, DoRothEA, PAZAR, TRRUST; PMID 18780286
- ELP5: DoRothEA, ENCODE-proximal, JASPAR, PAZAR
- GLTPD2: ENCODE-distal
- HFM1: DoRothEA, PAZAR; PMID 20690147
- SEC14L1: DoRothEA, ENCODE-proximal, PAZAR, ReMap
- COX5B: DoRothEA, ENCODE-proximal, PAZAR
- TP53: CollecTRI, DoRothEA, ExTRI, RegNetwork, TRED, TRRUST; PMID 12755686, 15958557, 16990849, 17822668, 9242687
- RAB36: DoRothEA, ENCODE-proximal, PAZAR
- TRMT2A: ENCODE-proximal
- ATRN: ENCODE-proximal
- NUDT1: DoRothEA, ENCODE-distal, PAZAR
- IL3: CollecTRI, CytReg, DoRothEA, ExTRI, GEREDB, PAZAR, TRRUST; PMID 18928619, 19426596, 8035792
- SLC2A5: DoRothEA, ENCODE-distal, PAZAR
- KDM1B: DoRothEA, PAZAR; PMID 20690147
- PGK1: CollecTRI, ENCODE-distal, ExTRI; PMID 16467859
- MRPL55: DoRothEA, ENCODE-proximal, PAZAR
- AKR1C3: DoRothEA, ENCODE-distal, PAZAR
- NPNT: ENCODE-distal
- BCAS1: DoRothEA, ENCODE-distal, PAZAR
- MBLAC2: ENCODE-proximal
- COL18A1: DoRothEA, PAZAR; PMID 20690147
- ADGRV1: DoRothEA, PAZAR, ReMap; PMID 20690147
- UPK3B: DoRothEA, PAZAR; PMID 20690147
- SERPINB10: ENCODE-distal
- LIAS: ENCODE-proximal
- SPRY1: CollecTRI, DoRothEA, ExTRI, HOCOMOCO, NTNU.Curated, PAZAR, TRRUST; PMID 21826097
- DDX17: ENCODE-distal
- TNFSF10: CollecTRI, DoRothEA, ExTRI, GEREDB, TRRUST; PMID 14557062, 17932312, 19724854, 23416169
- LRRC32: DoRothEA, ENCODE-distal, PAZAR
- TLR7: ENCODE-distal
- YPEL1 (yippee like 1): DoRothEA, ENCODE-proximal, PAZAR
- TBX1: DoRothEA, PAZAR; PMID 20690147
- PIGZ: DoRothEA, ENCODE-distal, PAZAR
- UCHL3: ENCODE-proximal
- SHOX: ENCODE-distal
- TANGO2: DoRothEA, ENCODE-proximal, PAZAR
- COL8A2 (collagen type VIII alpha 2 chain): DoRothEA, PAZAR; PMID 20690147
- P2RY2: DoRothEA, ENCODE-distal, PAZAR
- HNRNPF: DoRothEA, ENCODE-proximal, PAZAR, ReMap
- PHF13: ENCODE-proximal
- CTDNEP1: DoRothEA, ENCODE-proximal, JASPAR, PAZAR
- ELK1: CollecTRI, DoRothEA, DoRothEA-A, HTRI, HTRIdb, JASPAR, RegNetwork, TFactS, TRED; PMID 18061571
- TXNL4A: DoRothEA, ENCODE-proximal, ReMap
- APOH: ENCODE-distal
- SLC4A2: CollecTRI, DoRothEA, ExTRI, NTNU.Curated, PAZAR, SIGNOR, TRRUST; PMID 22228178, 23121767
- SMPD1: DoRothEA, ENCODE-proximal, PAZAR
- NAB1: DoRothEA, ENCODE-proximal, JASPAR, PAZAR; PMID 20690147
- RUFY1: DoRothEA, PAZAR; PMID 20690147
- ZC3H18: DoRothEA, ENCODE-proximal, JASPAR, PAZAR
- PTGES: CollecTRI, DoRothEA, ExTRI, GEREDB, PAZAR, RegNetwork, SIGNOR, TRED, TRRUST; PMID 14722058, 19115247, 20546888, 20688046, 21983014
- LASP1 (LIM and SH3 protein 1): DoRothEA, ENCODE-proximal, JASPAR, PAZAR, ReMap
- BCAS4: DoRothEA, ENCODE-proximal, JASPAR, PAZAR
- GPR183: ENCODE-distal
- SPHK2: DoRothEA, ENCODE-proximal, PAZAR
- BAIAP2: DoRothEA, JASPAR, PAZAR, ReMap; PMID 20690147
- IQCE: DoRothEA, ENCODE-distal, PAZAR
- ISM2: DoRothEA, ENCODE-distal, PAZAR
- TP73: CollecTRI, DoRothEA, DoRothEA-A, ExTRI, HTRI, HTRIdb, JASPAR, PAZAR, RegNetwork, TRED, TRRUST; PMID 10574463, 16990849, 17822668
- DNAJC11: ENCODE-proximal
- C22orf39: DoRothEA, PAZAR; PMID 20690147
- ROCK1: DoRothEA, PAZAR; PMID 20690147
- TOE1: CollecTRI, DoRothEA, PAZAR, TRRUST; PMID 19508870
- VPS26A: DoRothEA, ENCODE-proximal, HOCOMOCO, PAZAR
- ATF3: ARACNe-GTEx, CollecTRI, DoRothEA, DoRothEA-A, ExTRI, FANTOM4, HTRI, HTRIdb, NTNU.Curated, PAZAR, TRRUST; PMID 16079301, 16489044, 17764926, 18719024, 21205742
- GPR157: DoRothEA, HOCOMOCO, JASPAR, PAZAR; PMID 20690147
- CXCL8: CollecTRI, CytReg, DoRothEA, ExTRI, TRRUST; PMID 15517885, 16103054, 17471497, 18281687, 18988806, 19526316, 19837667, 23632636 and 1 more
- CDC42BPG: DoRothEA, ENCODE-proximal, JASPAR, PAZAR
- HMGA1: DoRothEA, ENCODE-proximal, PAZAR, ReMap
- PDE3A: DoRothEA, PAZAR; PMID 20690147
- GPR18: ENCODE-distal
- FUT3: ENCODE-distal
- RASAL3: DoRothEA, ENCODE-distal, PAZAR
- CCDC57: DoRothEA, ENCODE-proximal, PAZAR; PMID 20690147
- FRS3: DoRothEA, ENCODE-proximal, PAZAR
- DEGS2: DoRothEA, ENCODE-distal, PAZAR
- HSPG2: DoRothEA, HOCOMOCO, JASPAR, PAZAR; PMID 20690147
- USP14: DoRothEA, PAZAR; PMID 20690147
- ASPSCR1: DoRothEA, ENCODE-distal, PAZAR, ReMap
- DIDO1: DoRothEA, ENCODE-proximal, HOCOMOCO, PAZAR
- MOGAT3: DoRothEA, ENCODE-distal, PAZAR
- TMEM87B: DoRothEA, ENCODE-proximal, PAZAR
- MLLT10: DoRothEA, ENCODE-proximal, PAZAR
- CD2BP2: DoRothEA, ENCODE-proximal, PAZAR
- PIGX: DoRothEA, ENCODE-proximal, PAZAR; PMID 20690147
- HADHB: DoRothEA, PAZAR; PMID 20690147
- FASLG: CollecTRI, CytReg, DoRothEA, ExTRI, NTNU.Curated, PAZAR, TRRUST; PMID 11745351, 11909874, 14563113, 15155664, 15173177, 19032775, 23832418, 9915863
- CEACAM1: ENCODE-distal
- TGFB1: CollecTRI, CytReg, DoRothEA, ENCODE-proximal, ExTRI, JASPAR, PAZAR, RegNetwork, TRED; PMID 10783396, 11707452, 16138117, 16702209, 17916653, 20417179, 20690147, 26279418 and 4 more
- ING2: DoRothEA, ENCODE-proximal, JASPAR, PAZAR, ReMap
- MIB2: DoRothEA, ENCODE-proximal, PAZAR
- IRF2: DoRothEA, ENCODE-distal, PAZAR
- TFAM: DoRothEA, ENCODE-proximal, PAZAR
- INAFM1: ENCODE-proximal
- GATA2: DoRothEA, PAZAR, ReMap; PMID 20690147
- PSMD13: DoRothEA, ENCODE-proximal, PAZAR; PMID 20690147
- PDE4D: DoRothEA, ENCODE-distal, PAZAR
- B3GALNT2: DoRothEA, ENCODE-proximal, PAZAR
- OPTN: ENCODE-distal
- TNIK: DoRothEA, ENCODE-proximal, PAZAR
- CPOX: DoRothEA, ENCODE-proximal, PAZAR
- SERPINF2: ENCODE-distal
- SLC30A6: DoRothEA, ENCODE-proximal, PAZAR
- HLF: DoRothEA, ENCODE-distal, JASPAR, PAZAR
- CORO1A: DoRothEA, ENCODE-distal, PAZAR
- DHRS13: DoRothEA, ENCODE-proximal, PAZAR
- BHLHE40: DoRothEA, ENCODE-proximal, PAZAR, ReMap; PMID 20690147
- CDC42: DoRothEA, ENCODE-proximal, PAZAR
- GTF2B: DoRothEA, ENCODE-proximal, PAZAR
- CALML5: DoRothEA, ENCODE-distal, PAZAR
- HSP90AB1: DoRothEA, ENCODE-proximal, PAZAR, ReMap
- FAT3: DoRothEA, PAZAR; PMID 20690147
- TBXA2R: CollecTRI, DoRothEA, DoRothEA-A, ExTRI, HTRI, HTRIdb, NTNU.Curated, PAZAR, SIGNOR, TRRUST; PMID 18698092, 19067769, 19747485
- CD59: DoRothEA, ENCODE-distal, PAZAR
- NR1D2: DoRothEA, ENCODE-proximal, PAZAR
- KLF3: DoRothEA, PAZAR; PMID 20690147
- AP1G2: ENCODE-distal
- CEP57: DoRothEA, ENCODE-proximal, PAZAR
- BCR: CollecTRI, DoRothEA, ExTRI, PAZAR, ReMap; PMID 11316810, 20690147
- SCARB1: DoRothEA, PAZAR; PMID 20690147
- KRT14: ENCODE-distal
- FGL1: ENCODE-distal
- MATR3 (matrin 3): ENCODE-proximal
- RNF19A (ring finger protein 19A, RBR E3 ubiquitin protein ligase): DoRothEA, ENCODE-proximal, PAZAR
- PLA2G15: DoRothEA, ENCODE-proximal, PAZAR
- YDJC: DoRothEA, ENCODE-proximal, PAZAR
- CCND2: CollecTRI, DoRothEA, TRRUST; PMID 20590664
- PRKRA: ENCODE-proximal
- MYH14: DoRothEA, ENCODE-distal, ReMap
- GDNF: CollecTRI, DoRothEA, ExTRI, NTNU.Curated, PAZAR, TRRUST; PMID 19721135, 21354245, 9729303
- DMRT1: CollecTRI, DoRothEA, ExTRI, PAZAR, TRRUST; PMID 11870074
- ERF (ETS2 repressor factor): DoRothEA, ENCODE-proximal, PAZAR, ReMap
- SEPTIN5: DoRothEA, ENCODE-proximal, PAZAR
- MIA3: DoRothEA, HOCOMOCO, PAZAR; PMID 20690147
- BCDIN3D: DoRothEA, ENCODE-proximal, PAZAR
- CEACAM21: DoRothEA, ENCODE-distal, PAZAR
- FAHD2B: ENCODE-distal
- ZCWPW1: DoRothEA, ENCODE-proximal, PAZAR; PMID 20690147
- MGST2: ENCODE-distal
- ZYX: DoRothEA, ENCODE-proximal, PAZAR; PMID 20690147
- GADD45B: ARACNe-GTEx, CollecTRI, DoRothEA, ENCODE-proximal, ExTRI, NTNU.Curated, PAZAR, ReMap; PMID 15616591
- FCHSD2: DoRothEA, ENCODE-proximal, PAZAR
- COX19: DoRothEA, ENCODE-proximal, PAZAR
- LRATD1: DoRothEA, PAZAR; PMID 20690147
- ABI2 (abl interactor 2): DoRothEA, ENCODE-proximal, PAZAR
- SLC66A1: DoRothEA, ENCODE-proximal, PAZAR
- RANBP2: ENCODE-proximal
- AP2A2: DoRothEA, ENCODE-proximal, PAZAR
- NFE2L2: DoRothEA, ENCODE-proximal, PAZAR, ReMap
- LGR5: ENCODE-distal
- COL9A3: DoRothEA, ENCODE-distal, PAZAR
- ANKRD30BL: DoRothEA, ENCODE-proximal, PAZAR; PMID 20690147
- ERBB3 (erb-b2 receptor tyrosine kinase 3): DoRothEA, ENCODE-distal, PAZAR
- SRRM1: DoRothEA, ENCODE-proximal, PAZAR
- CHRNG: ENCODE-distal
- TBPL1 (TATA-box binding protein like 1): ENCODE-proximal
- RNASEH2A: DoRothEA, ENCODE-distal, ENCODE-proximal, PAZAR
- UBE2W: DoRothEA, PAZAR; PMID 20690147
- SFXN2 (sideroflexin 2): DoRothEA, ENCODE-proximal, JASPAR, PAZAR
- BRCA1: CollecTRI, ENCODE-distal, ExTRI, NTNU.Curated; PMID 23433111
- DYNC1H1: DoRothEA, ENCODE-distal, PAZAR
- TOR1B (torsin family 1 member B): DoRothEA, ENCODE-proximal, PAZAR
- NFKB1 (nuclear factor kappa B subunit 1): CollecTRI, DoRothEA, ExTRI, NTNU.Curated, PAZAR, TRRUST; PMID 10671503, 9053449
- HOXB9: ENCODE-proximal
- EVL: DoRothEA, ENCODE-distal, ENCODE-proximal, PAZAR
- SOAT2: DoRothEA, ENCODE-distal, PAZAR
- REL (REL proto-oncogene, NF-kB subunit): DoRothEA, ENCODE-proximal, PAZAR
- BCAR1: CollecTRI, DoRothEA, ExTRI, PAZAR, SIGNOR, TRRUST; PMID 22431919
- MMD: DoRothEA, ENCODE-distal, PAZAR
- JUND: DoRothEA, ENCODE-proximal, HOCOMOCO, PAZAR
- IL1B: ARACNe-GTEx, CollecTRI, DoRothEA, ENCODE-distal, ExTRI, GEREDB, PAZAR; PMID 10202038, 12637574, 12734378, 15569263, 16601242, 17631285, 18044710, 22455954 and 2 more
- GTF2H4: ENCODE-proximal
- DENND4A: DoRothEA, ENCODE-proximal, PAZAR
- RFX2: DoRothEA, ENCODE-proximal, PAZAR, ReMap; PMID 20690147
- CATSPER1 (cation channel sperm associated 1): DoRothEA, PAZAR; PMID 20690147
- SULT1A2: ENCODE-distal
- HSPB6: DoRothEA, ENCODE-distal, PAZAR
- TFAP2A (transcription factor AP-2 alpha): DoRothEA, ENCODE-proximal, PAZAR, ReMap
- ABCB4: DoRothEA, ENCODE-distal, HOCOMOCO, PAZAR
- UPK3A: DoRothEA, PAZAR; PMID 20690147
- CNFN: DoRothEA, ENCODE-distal, PAZAR
- AKR1C1: ENCODE-distal
- GNA15: DoRothEA, ENCODE-distal, PAZAR
- MRPL40 (mitochondrial ribosomal protein L40): ENCODE-proximal
- PID1: DoRothEA, PAZAR; PMID 20690147
- ADIRF: DoRothEA, ENCODE-distal, PAZAR
- TBX5: DoRothEA, ENCODE-distal, PAZAR
- HARS2: ENCODE-proximal
- DKKL1: DoRothEA, ENCODE-proximal, PAZAR
- ITGB1BP1: ENCODE-distal
- FGFR3: DoRothEA, ENCODE-distal, PAZAR, ReMap, RegNetwork, TRED
- SERPINB1: DoRothEA, ENCODE-proximal, PAZAR
- CNOT7: ENCODE-proximal
- WBP2: DoRothEA, ENCODE-proximal, JASPAR, PAZAR
- SULT2A1: ENCODE-distal
- TSTD1: ENCODE-proximal
- PTP4A1: CollecTRI, DoRothEA, ENCODE-proximal, PAZAR, RegNetwork, TFactS, TRED, TRRUST; PMID 9988683
- LDLR: CollecTRI, DoRothEA, DoRothEA-A, ExTRI, HTRI, HTRIdb, NTNU.Curated, PAZAR, TRRUST; PMID 12235180, 12947119, 16563127
- PTEN: CollecTRI, DoRothEA, ExTRI, GEREDB, NTNU.Curated, RegNetwork, TRED, TRRUST; PMID 11781575, 12917634, 15231710, 15517593, 16138117, 16424010, 17330857, 17479230 and 7 more
- PAK4: DoRothEA, ENCODE-proximal, JASPAR, PAZAR
- HCST: ENCODE-distal
- CAPS: ENCODE-distal
- RAP1A: DoRothEA, PAZAR; PMID 20690147
- POLG: DoRothEA, PAZAR; PMID 20690147
- GGTLC2: DoRothEA, ENCODE-distal, PAZAR
- FUS: DoRothEA, ENCODE-proximal, PAZAR
- SYN1: CollecTRI, DoRothEA, ExTRI, GEREDB, PAZAR, RegNetwork, TRED, TRRUST; PMID 15381251, 15523672, 8195167
- GPX2: ENCODE-distal
- CD164: ENCODE-proximal
- GPR55: DoRothEA, ENCODE-distal, PAZAR
- YTHDF2: DoRothEA, ENCODE-proximal, PAZAR
- AP2M1: ENCODE-proximal
- RC3H2 (ring finger and CCCH-type domains 2): DoRothEA, ENCODE-proximal, PAZAR
- PLD6: ENCODE-proximal
- ONECUT2: DoRothEA, PAZAR; PMID 20690147
- HIBADH: DoRothEA, ENCODE-proximal, PAZAR
- TSGA10: DoRothEA, ENCODE-proximal, JASPAR, PAZAR, ReMap
- STRADA: ENCODE-proximal
- RNF32: DoRothEA, ENCODE-proximal, PAZAR
- STAT1: DoRothEA, ENCODE-proximal, JASPAR, PAZAR
- LCN2: DoRothEA, ENCODE-distal, PAZAR
- RPS2: DoRothEA, ENCODE-proximal, JASPAR, PAZAR
- FAIM: DoRothEA, JASPAR, PAZAR; PMID 20690147
- DDR1: DoRothEA, ENCODE-proximal, PAZAR
- CAPN7 (calpain 7): ENCODE-proximal
- PRR15L: ENCODE-distal
- TMEM50B: DoRothEA, ENCODE-proximal, PAZAR
- RPL18: ENCODE-proximal
- IGF2: CollecTRI, DoRothEA, DoRothEA-A, ExTRI, HTRI, HTRIdb, JASPAR, PAZAR, RegNetwork, TFactS, TRED, TRRUST; PMID 10606246, 11336542, 14517213, 8276819, 8634146, 9610618
- SLCO4C1: ENCODE-proximal
- RAET1E: ENCODE-distal
- ETV2: DoRothEA, ENCODE-proximal, JASPAR, PAZAR
- NKTR: ENCODE-proximal
- ADORA1: DoRothEA, ENCODE-distal, PAZAR
- LRRC27 (leucine rich repeat containing 27): DoRothEA, ENCODE-proximal, JASPAR, PAZAR; PMID 20690147
- AIG1: DoRothEA, HOCOMOCO, PAZAR; PMID 20690147
- TTC39B: ENCODE-distal
- YES1: CollecTRI, DoRothEA, ENCODE-proximal, ExTRI, PAZAR; PMID 19137013
- NPLOC4: DoRothEA, ENCODE-proximal, PAZAR
- DRAP1: DoRothEA, ENCODE-proximal, PAZAR
- LRRC8B: DoRothEA, PAZAR; PMID 20690147
- TCF4: CollecTRI, DoRothEA, GEREDB, PAZAR, TFactS, TRRUST; PMID 18798221
- RTF2: DoRothEA, ENCODE-proximal, PAZAR
- CD79A: CollecTRI, DoRothEA, ENCODE-distal, ExTRI, PAZAR; PMID 18641300
- C2orf15: ENCODE-proximal
- RRAD: CollecTRI, DoRothEA, ExTRI, NTNU.Curated, PAZAR; PMID 21559360, 20690147
- CTCFL: DoRothEA, ENCODE-proximal, PAZAR
- PCMTD2: DoRothEA, PAZAR; PMID 20690147
- SPIB: ENCODE-distal
- AKR7A2: DoRothEA, ENCODE-proximal, PAZAR
- CREB3L2: DoRothEA, ENCODE-proximal, JASPAR, PAZAR
- GIPC2 (GIPC PDZ domain containing family member 2): DoRothEA, PAZAR; PMID 20690147
- FREM1: ENCODE-distal
- LRWD1: DoRothEA, ENCODE-proximal, PAZAR
- UBP1: DoRothEA, PAZAR; PMID 20690147
- USP20: DoRothEA, ENCODE-distal, PAZAR
- LMTK2: CollecTRI, DoRothEA, JASPAR, PAZAR, TRRUST; PMID 15289351
- MAMSTR: ENCODE-distal
- TMEM106A: DoRothEA, PAZAR; PMID 20690147
- AR: CollecTRI, DoRothEA, ExTRI, PAZAR, RegNetwork, TRED, TRRUST; PMID 12890669, 15517885
- SCO2: ENCODE-proximal
- FAS: CollecTRI, DoRothEA, ExTRI, GEREDB, NTNU.Curated, RegNetwork, SIGNOR, TFactS, TRED, TRRUST; PMID 10508276, 12556466, 14751836, 15155664, 9300687
- ITGA5: DoRothEA, ENCODE-distal, PAZAR
- FAP: CollecTRI, DoRothEA, ExTRI, SIGNOR, TRRUST; PMID 20515787
- LIMS2: DoRothEA, ENCODE-distal, HOCOMOCO, PAZAR
- ZCCHC7 (zinc finger CCHC-type containing 7): DoRothEA, ENCODE-distal, PAZAR
- PKMYT1: DoRothEA, ENCODE-proximal, PAZAR, ReMap
- AMZ1 (archaelysin family metallopeptidase 1): DoRothEA, ENCODE-distal, PAZAR
- IL2RB: CollecTRI, DoRothEA, RegNetwork, TRED, TRRUST; PMID 9199305
- ABCB1: CollecTRI, DoRothEA, ExTRI, PAZAR, RegNetwork, SIGNOR, TFactS, TRED, TRRUST; PMID 10392899, 10860921, 11488907, 11734301, 23478574, 7565762
- FIGNL1: DoRothEA, ENCODE-proximal, PAZAR
- CDC26: DoRothEA, ENCODE-proximal, PAZAR
- ETFB: DoRothEA, ENCODE-distal, PAZAR
- FAM20B: DoRothEA, ENCODE-proximal, PAZAR
- ZNF646: ENCODE-proximal
- SCUBE1: DoRothEA, PAZAR; PMID 20690147
- MKLN1: DoRothEA, PAZAR; PMID 20690147
- PNKD: DoRothEA, ENCODE-proximal, PAZAR, ReMap
- SHD: ENCODE-distal
- PROM2: DoRothEA, ENCODE-distal, PAZAR
- TALDO1: DoRothEA, PAZAR; PMID 20690147
- AGFG2: DoRothEA, ENCODE-distal, ENCODE-proximal, PAZAR
- ALKBH4 (alkB homolog 4, lysine demethylase): ENCODE-proximal
- EBI3: DoRothEA, ENCODE-distal, PAZAR
- DKK3: DoRothEA, ENCODE-distal, PAZAR
- EIF5A (eukaryotic translation initiation factor 5A): DoRothEA, ENCODE-proximal, PAZAR
- SERPINB7: ENCODE-distal
- ARRDC4: DoRothEA, ENCODE-proximal, PAZAR
- GALNT18 (polypeptide N-acetylgalactosaminyltransferase 18): DoRothEA, PAZAR; PMID 20690147
- FCER2: CollecTRI, DoRothEA, ENCODE-distal, GEREDB, PAZAR, RegNetwork, SIGNOR, TFactS, TRED, TRRUST; PMID 9300687
- BATF: ENCODE-distal
- FAM178B (family with sequence similarity 178 member B): DoRothEA, PAZAR; PMID 20690147
- JUNB: ARACNe-GTEx, DoRothEA, ENCODE-proximal, PAZAR
- DHRS2: ENCODE-distal
- KLF16: DoRothEA, ENCODE-proximal, PAZAR, ReMap
- PPP1R14C: DoRothEA, ENCODE-distal, PAZAR
- ARPC4: ENCODE-proximal
- PRRC2A: DoRothEA, ENCODE-proximal, PAZAR
- FOXL1: DoRothEA, PAZAR; PMID 20690147
- MMRN2 (multimerin 2): ENCODE-distal
- PHF2 (PHD finger protein 2): DoRothEA, PAZAR; PMID 20690147
- TFPI2: CollecTRI, DoRothEA, GEREDB, RegNetwork, TRED, TRRUST; PMID 12757776
- ALOX5: CollecTRI, DoRothEA, DoRothEA-A, ExTRI, HOCOMOCO, HTRI, HTRIdb, JASPAR, PAZAR, RegNetwork, TRED, TRRUST; PMID 10436859, 15517885, 16364163, 9062372, 9698605, 9806899
- WDR45B: DoRothEA, ENCODE-proximal, PAZAR
- LGALS7B: ENCODE-distal
- ARPC3: DoRothEA, ENCODE-proximal, PAZAR
- TMEM52: DoRothEA, ENCODE-proximal, PAZAR
- CELF2: DoRothEA, ENCODE-distal, PAZAR
- APOC1 (apolipoprotein C1): ENCODE-distal
- PRAME: DoRothEA, ENCODE-proximal, PAZAR
- MTRNR2L1: DoRothEA, ENCODE-proximal, PAZAR
- PTGES2: DoRothEA, ENCODE-proximal, PAZAR
- ERICH1: DoRothEA, ENCODE-proximal, PAZAR, ReMap
- IL1RN (interleukin 1 receptor antagonist): ENCODE-distal
- BZW1: DoRothEA, ENCODE-proximal, JASPAR, PAZAR
- CEP19: ENCODE-proximal
- NAT16: DoRothEA, PAZAR; PMID 20690147
- ZNF365: DoRothEA, ENCODE-distal, PAZAR
- GRHL3: DoRothEA, ENCODE-distal, PAZAR
- PI4KA: DoRothEA, ENCODE-proximal, PAZAR; PMID 20690147
- TRAPPC2L: DoRothEA, ENCODE-distal, PAZAR
- PDE4A: DoRothEA, ENCODE-proximal, JASPAR, PAZAR, ReMap
- COX5A: DoRothEA, ENCODE-proximal, JASPAR, PAZAR
- PPFIA4 (PPFI scaffold protein A4): DoRothEA, ENCODE-distal, PAZAR
- FLT4: DoRothEA, HOCOMOCO, PAZAR; PMID 20690147
- RPL10: DoRothEA, ENCODE-proximal, PAZAR
- USP37: DoRothEA, ENCODE-proximal, PAZAR
- SRCAP: DoRothEA, ENCODE-distal, PAZAR
- PPARG: CollecTRI, DoRothEA, DoRothEA-A, ExTRI, HOCOMOCO, HTRI, HTRIdb, NTNU.Curated, PAZAR, RegNetwork, SIGNOR, TRED, TRRUST; PMID 12011097, 22455954, 29212876
- PTGS2: ARACNe-GTEx, CollecTRI, DoRothEA, GEREDB, PAZAR, TRRUST; PMID 15517885, 17032742, 20546888, 20624458
- IGFL1: ENCODE-distal
- ARID4B: DoRothEA, ENCODE-proximal, HOCOMOCO, JASPAR, PAZAR
- MOB4: ENCODE-proximal
- SLC25A6: DoRothEA, ENCODE-proximal, ReMap
- SH3BP5L (SH3 binding domain protein 5 like): DoRothEA, ENCODE-proximal, PAZAR
- ST8SIA2: DoRothEA, ENCODE-distal, PAZAR
- GSE1 (Gse1 coiled-coil protein): DoRothEA, ENCODE-proximal, PAZAR, ReMap; PMID 20690147
- IL12RB1 (interleukin 12 receptor subunit beta 1): DoRothEA, ENCODE-distal, PAZAR
- PROC: DoRothEA, ENCODE-distal, PAZAR
